Malonyl-CoA biosynthesis in Exiguobacterium artemiae (strain DSM 17290 / CCUG 55495 / CIP 109462 / JCM 13490 / 255-15) (Exiguobacterium sibiricum)

Class: Lipid metabolism

Sub-pathway: malonyl-CoA from acetyl-CoA
Step 1 of 1: Acetyl-coenzyme A carboxylase carboxyl transferase subunit alpha, gene accA (Exig_2213), UniProt B1YKB2, EC 2.1.3.15
  N(6)-carboxybiotinyl-L-lysyl-[protein] + acetyl-CoA = N(6)-biotinyl-L-lysyl-[protein] + malonyl-CoA [RHEA:54728]
  Location: Cytoplasm
  Evidence for the pathway: by sequence model
Step 1 of 1: Acetyl-coenzyme A carboxylase carboxyl transferase subunit beta, gene accD (Exig_2214), UniProt B1YKB3, EC 2.1.3.15
  N(6)-carboxybiotinyl-L-lysyl-[protein] + acetyl-CoA = N(6)-biotinyl-L-lysyl-[protein] + malonyl-CoA [RHEA:54728]
  Cofactors: Zn(2+)
  Location: Cytoplasm
  Function: Component of the acetyl coenzyme A carboxylase (ACC) complex. Biotin carboxylase (BC) catalyzes the carboxylation of biotin on its carrier protein (BCCP) and then the CO(2) group is transferred by the transcarboxylase to acetyl-CoA to form malonyl-CoA.
  Evidence for the pathway: by sequence model
